Pathway: glycerol degradation via glycerol kinase pathway
Organism: Petrotoga mobilis (strain DSM 10674 / SJ95)

Class: Polyol metabolism

Sub-pathway: sn-glycerol 3-phosphate from glycerol
Step 1 of 1: Glycerol kinase, gene glpK (Pmob_0284), UniProt A9BJ81, EC 2.7.1.30
  glycerol + ATP = sn-glycerol 3-phosphate + ADP + H(+) [RHEA:21644]
  Regulation: Inhibited by fructose 1,6-bisphosphate (FBP).
  Evidence for the pathway: by sequence model
